Organism: Mus musculus
Assembly: Heterotrimer

Components:
1. Prkaa1 (5'-AMP-activated protein kinase catalytic subunit alpha-1, UniProt Q5EG47), 1 copy
2. Prkag3 (5'-AMP-activated protein kinase subunit gamma-3, UniProt Q8BGM7), 1 copy
3. Prkab1 (5'-AMP-activated protein kinase subunit beta-1, UniProt Q9R078), 1 copy

EC: 2.7.11.1
Rhea reactions: RHEA:46608
Evidence: biological system reconstruction evidence based on homology evidence used in manual assertion (ECO:0005610)
References: PMID 25412657, PMID 30423971

Complex: AMPK complex, alpha1-beta1-gamma3 variant
Complex Portal accession: CPX-5856
Also called: AMPK complex; AMP-activated protein kinase complex

Energy sensor serine/threonine kinase that plays a key role in regulating cellular energy metabolism. Energy stress manifests as a drop in the ratio of adenosine triphosphate (ATP) to AMP/ADP, which activates AMPK's kinase activity, allowing it to upregulate ATP-generating catabolic pathways and to reduce energy-consuming catabolic pathways and cellular programs: inhibits protein, carbohydrate and lipid biosynthesis, as well as cell growth and proliferation. AMPK acts via direct phosphorylation of metabolic enzymes, and by longer-term effects via phosphorylation of transcription regulators.

Properties: Heterotrimer consisting of a catalytic alpha-subunit (Prkaa1 or Prkaa2), a scaffolding beta-subunit (Prkab1 or Prkab2) and a regulatory gamma-subunit (Prkag1, Prkag2 or Prkag3) subunits. The beta scaffolding subunit mediates AMPK assembly by bridging alpha and gamma subunits. Alterations in AMP/ATP ratio are sensed by the gamma subunit through four cystathionine beta-synthase (CBS) motifs forming three AMP binding sites, two of which are exchangeable with ATP. The alpha catalytic subunit contains an N-terminal Ser/Thr kinase domain (KD), a putative autoinhibitory domain (AID) and a C-terminal region required for beta subunit binding. AMPK is activated (approximately 1000-fold) via phosphorylation of a conserved threonine in the activation loop of the KD by upstream protein kinases. Binding of AMP to the non-catalytic gamma subunit results in allosteric activation, inducing phosphorylation on Thr-183 of the alpha subunit.

Gene Ontology: AMP-activated protein kinase activity (GO:0004679); ATP binding (GO:0005524); nucleotide-activated protein kinase complex (GO:0031588); AMP binding (GO:0016208)